# RILPL1
Organism: Homo sapiens
Identifier: Q5EBL4
Protein name: RILP-like protein 1

Regulation collected from pathway and interaction resources:
- hsa-miR-145-3p targets the mRNA of RILPL1 [miRTarBase; PMID 33542215]

Intercellular roles and location: intracellular